Pathway model of the five genes in yeast protein synthesis network
Gene regulatory network inference by point-based Gaussian approximation filters incorporating the prior information. Bin Jia, et al. EURASIP J Bioinform Syst Biol. 2013;2013(1):16-16. PMC3977693, F3

Candidate Homo sapiens genes, from OCR of the figure and alias matching: HAP1, ELP4, COX5A
